Biotin
Mus musculus, Comparative Toxicogenomics Database, MeSH D001710

Biotin results in increased expression of mRNA:
- Ccna2, Ccnd3, Ccne1, Cdk2, Cdk4, E2f1, Sp1, Sp3 (PMID 34699867)

Biotin results in decreased expression of mRNA:
- Cdkn1a (PMID 34699867)

Biotin results in increased expression of protein:
- Mapk1 (PMID 34699867)

Interactions in context:
- [Acetylglucosamine analog binds to Biotin] which binds to SELE protein (PMID 12191509)
- [Acetylglucosamine analog binds to Biotin] which binds to SELP protein (PMID 12191509)

Effects on cell and tissue processes:
- Biotin results in increased activation of protein kinase B activity, in Testis (PMID 34699867)
- Biotin results in increased positive regulation of ERK1 and ERK2 cascade, in Testis (PMID 34699867)
